Regulation of cardiac muscle cell action potential enabled by popdc1 Drer
GO-CAM causal activity model. Organism: Danio rerio.

Activities:
1. activity of popdc1 [mutant phenotype: PMID 38689644]
   is causally upstream of or within regulation of cardiac muscle cell action potential [mutant phenotype: PMID 38689644]

Gene products: popdc1